Curated chemical-gene interactions, Comparative Toxicogenomics Database
Organism: Danio rerio

Interactions in context:
- [the compound results in increased abundance of Particulate Matter] which results in decreased expression of BCL2L16 mRNA (PMID 38590343)
- [the compound results in increased abundance of Particulate Matter] which results in decreased expression of CASP3A mRNA (PMID 38590343)
- [the compound results in increased abundance of Particulate Matter] which results in decreased expression of CAT mRNA (PMID 38590343)
- [the compound results in increased abundance of Particulate Matter] which results in decreased expression of DRD1B mRNA (PMID 34678400)
- [the compound results in increased abundance of Particulate Matter] which results in decreased expression of DRD2A mRNA (PMID 34678400)
- [the compound results in increased abundance of Particulate Matter] which results in decreased expression of DRD3 mRNA (PMID 34678400)
- [the compound results in increased abundance of Particulate Matter] which results in decreased expression of DRD4B mRNA (PMID 34678400)
- [the compound results in increased abundance of Particulate Matter] which results in decreased expression of ELAVL3 mRNA (PMID 34678400)
- [the compound results in increased abundance of Particulate Matter] which results in decreased expression of ENO2 mRNA (PMID 34678400)
- [the compound results in increased abundance of Particulate Matter] which results in decreased expression of GAP43 mRNA (PMID 34678400)
- [the compound results in increased abundance of Particulate Matter] which results in increased expression of GATA4 mRNA (PMID 37418944)
- [the compound results in increased abundance of Particulate Matter] which affects the expression of GFAP mRNA (PMID 34678400)
- [the compound results in increased abundance of Particulate Matter] which results in decreased expression of GSTP1.1 mRNA (PMID 38590343)
- [the compound results in increased abundance of Particulate Matter] which results in increased expression of KCNH2A mRNA (PMID 37418944)
- [the compound results in increased abundance of Particulate Matter] which results in increased expression of KCNH2B mRNA (PMID 37418944)
- [the compound results in increased abundance of Particulate Matter] which results in increased expression of KCNH6A mRNA (PMID 37418944)
- [the compound results in increased abundance of Particulate Matter] which results in increased expression of KCNH6B mRNA (PMID 37418944)
- [the compound results in increased abundance of Particulate Matter] which results in decreased expression of KCNQ1 mRNA (PMID 37418944)
- [the compound results in increased abundance of Particulate Matter] which affects the expression of MAP2 mRNA (PMID 34678400)
- [the compound results in increased abundance of Particulate Matter] which results in decreased expression of MBPA mRNA (PMID 34678400)
- [the compound results in increased abundance of Particulate Matter] which results in decreased expression of NEUROG1 mRNA (PMID 34678400)
- [the compound results in increased abundance of Particulate Matter] which results in decreased expression of NFKBIAA mRNA (PMID 38590343)
- [the compound results in increased abundance of Particulate Matter] which results in increased expression of NPPA mRNA (PMID 37418944)
- [the compound results in increased abundance of Particulate Matter] which results in decreased expression of SCN5LAB mRNA (PMID 37418944)
- [the compound results in increased abundance of Particulate Matter] which results in decreased expression of SHHA mRNA (PMID 34678400)
- [the compound results in increased abundance of Particulate Matter] which results in decreased expression of SLC6A3 mRNA (PMID 34678400)
- [the compound results in increased abundance of Particulate Matter] which results in decreased expression of SOD1 mRNA (PMID 38590343)
- [the compound results in increased abundance of Particulate Matter] which results in decreased expression of SOX2 mRNA (PMID 34678400)
- [the compound results in increased abundance of Particulate Matter] which results in decreased expression of SYN2A mRNA (PMID 34678400)
- [the compound results in increased abundance of Particulate Matter] which results in increased expression of TBX20 mRNA (PMID 37418944)
- [the compound results in increased abundance of Particulate Matter] which results in decreased expression of TH mRNA (PMID 34678400)
- [the compound results in increased abundance of Particulate Matter] which results in decreased expression of TNFA mRNA (PMID 38590343)

Effects on cell and tissue processes:
- [[the compound results in increased abundance of Particulate Matter] which affects circulatory system development] which results in decreased blood circulation, in Embryo, Nonmammalian, Cardiovascular System (PMID 37418944)
- [the compound results in increased abundance of Particulate Matter] which results in decreased blood circulation, in Embryo, Nonmammalian, Cardiovascular System (PMID 37418944)
- [[the compound results in increased abundance of Particulate Matter] which affects embryo development] which results in increased blood coagulation, in Embryo, Nonmammalian (PMID 38590343)
- [[the compound results in increased abundance of Particulate Matter] which affects embryo development] which results in decreased blood vessel development, in Embryo, Nonmammalian, Cardiovascular System (PMID 34678400)
- [the compound results in increased abundance of Particulate Matter] which affects circulatory system development, in Embryo, Nonmammalian, Cardiovascular System (PMID 37418944)
- [the compound results in increased abundance of Particulate Matter] which affects developmental process, in Embryo, Nonmammalian (PMID 37418944)
- [the compound results in increased abundance of Particulate Matter] which results in decreased dopaminergic neuron differentiation, in Embryo, Nonmammalian, Raphe Nuclei (PMID 34678400)
- [the compound results in increased abundance of Particulate Matter] which affects embryo development, in Embryo, Nonmammalian (PMID 34678400, 38590343)
- [[the compound results in increased abundance of Particulate Matter] which affects embryo development] which affects embryonic brain development, in Embryo, Nonmammalian, Prosencephalon (PMID 34678400)
- [[the compound results in increased abundance of Particulate Matter] which affects embryo development] which affects embryonic brain development, in Embryo, Nonmammalian, Mesencephalon (PMID 34678400)
- [[the compound results in increased abundance of Particulate Matter] which affects embryo development] which affects embryonic brain development, in Embryo, Nonmammalian, Rhombencephalon (PMID 34678400)
- [[the compound results in increased abundance of Particulate Matter] which affects embryo development] which affects face development, in Embryo, Nonmammalian, Face (PMID 34678400)
- [[the compound results in increased abundance of Particulate Matter] which affects embryo development] which affects heart development, in Embryo, Nonmammalian, Heart (PMID 38590343)
- [[the compound results in increased abundance of Particulate Matter] which affects embryo development] which affects nutrient reservoir activity, in Embryo, Nonmammalian, Yolk Sac (PMID 38590343)
- [[the compound results in increased abundance of Particulate Matter] which affects embryo development] which results in decreased pericardium development, in Embryo, Nonmammalian, Pericardium (PMID 34678400)
- [[the compound results in increased abundance of Particulate Matter] which affects embryo development] which results in decreased swim bladder formation, in Embryo, Nonmammalian, Air Sacs (PMID 34678400)
- [the compound results in increased abundance of Particulate Matter] which results in decreased erythrocyte aggregation, in Embryo, Nonmammalian, Heart (PMID 34678400)
- [the compound results in increased abundance of Particulate Matter] which results in increased erythrocyte aggregation, in Embryo, Nonmammalian, Brain (PMID 34678400)
- [the compound results in increased abundance of Particulate Matter] which affects hatching, in Embryo, Nonmammalian (PMID 37418944)
- [the compound results in increased abundance of Particulate Matter] which results in decreased heart contraction, in Embryo, Nonmammalian, Heart (PMID 37418944)
- [the compound results in increased abundance of Particulate Matter] which affects heart development, in Embryo, Nonmammalian, Heart (PMID 37418944)
- [the compound results in increased abundance of Particulate Matter] which results in decreased larval locomotory behavior, in Embryo, Nonmammalian (PMID 34678400)

Compound: Air Pollutants (MeSH D000393)
